# Akt1 (AKT serine/threonine kinase 1)

Organism: Rattus norvegicus
Source: PhosphoSitePlus kinase-substrate dataset
Notation: residue and position, then seven residues on each side, with modifiable residues in lower case

Substrates (36):
- Creb1 (cAMP responsive element binding protein 1): S133 EILsRRPsYRkILND in pKID (in vivo and in vitro, human kinase)
- Dnajc5 (DnaJ heat shock protein family (Hsp40) member C5): S10 DQRQRsLsTsGEsLY (in vivo and in vitro, human kinase)
- Dlc1 (DLC1 Rho GTPase activating protein): S330 VTRTRSLsTCNKRVG (in vivo and in vitro, human kinase)
- Bad (BCL2-associated agonist of cell death): S137 PFRGRsRsAPPNLWA in Bcl-2_BAD (in vitro)
- Atp1a1 (ATPase Na+/K+ transporting subunit alpha 1): S943 ICKTRRNsVFQQGMK in Cation_ATPase_C (in vivo, human kinase)
- Slc9a1 (solute carrier family 9 member A1): S652 KTRQRLRsYNRHTLV in NEXCaM_BD (in vivo and in vitro, human kinase)
- Acin1 (apoptotic chromatin condensation inducer 1): S1180 GPRSRSRsRDRRRKE in RSB_motif (in vivo); S1180 GPRSRSRsRDRRRKE in RSB_motif (in vitro, human kinase); S1329 HSRSRsRsTPVRDRG (in vitro, human kinase)
- Tsc2 (TSC complex subunit 2): S1130 GARDRVRsMsGGHGL (in vitro, human kinase); T1466 GLRPRGYtISDSAPS (in vitro, human kinase); S939 KFRARSTsLNERPKS (in vitro, human kinase); S1132 RDRVRsMsGGHGLRV (in vitro, human kinase)
- Gja1 (gap junction protein, alpha 1): S369 RPssRAssRAssRPR (in vitro, human kinase); S373 RAssRAssRPRPDDL (in vitro, human kinase)
- Foxo3 (forkhead box O3): S252 APRRRAVsMDNSNkY (in vivo); T32 QSRPRSCtWPLQRPE (in vivo); S252 APRRRAVsMDNSNkY (in vitro, human kinase); T32 QSRPRSCtWPLQRPE (in vitro, human kinase)
- Gsk3a (glycogen synthase kinase 3 alpha): S21 SGRARtssFAEPGGG (in vitro, human kinase)
- Lmna (lamin A/C): S404 RSRGRAssHssQSQG (in vivo, mouse kinase); S404 RSRGRAssHssQSQG (in vivo); S301 QSRIRIDsLSAQLSQ in Filament (in vitro, human kinase); S404 RSRGRAssHssQSQG (in vitro, human kinase)
- Cdkn1a (cyclin-dependent kinase inhibitor 1A): S146 GRKRRQtsLTDFYHS (in vivo, human kinase); T145 QGRKRRQtsLTDFYH (in vivo, human kinase)
- Nr4a1 (nuclear receptor subfamily 4, group A, member 1): S350 GRRGRLPsKPKQPPD (in vivo and in vitro, human kinase)
- Pawr (pro-apoptotic WT1 regulator): S249 SRHNRDTsAPANFAS in ATG16; DUF724; DUF4164 (in vivo and in vitro, human kinase)
- Pln (phospholamban): S16 RSAIRRAstIEMPQQ in Phospholamban (in vivo); S16 RSAIRRAstIEMPQQ in Phospholamban (in vitro, human kinase)
- Nos3 (nitric oxide synthase 3): S1176 TSRIRtQsFsLQERQ (in vivo); S1176 TSRIRtQsFsLQERQ (in vivo, human kinase)
- Scnn1a (sodium channel epithelial 1 subunit alpha): S621 RFRsRYWsPGRGARG (in vivo, human kinase)
- Prkaa2 (protein kinase AMP-activated catalytic subunit alpha 2): S491 STPQRSCsAAGLHRP in AdenylateSensor (in vivo)
- Rps6 (ribosomal protein S6): S235 IAKRRRLssLRAsts (in vivo); S236 AKRRRLssLRAstsK (in vivo)
- Csnk1d (casein kinase 1, delta): S370 MERERKVsMRLHRGA (in vitro, human kinase)
- Irs2 (insulin receptor substrate 2): S574 GLRKRTYsLTTPARQ (in vivo, mouse kinase)
- Akt1s1 (AKT1 substrate 1): T247 LPRPRLNtSDFQKLK in PRAS (in vitro)
- Prkaa1 (protein kinase AMP-activated catalytic subunit alpha 1): S496 AtPQRSGsISNYRSC in AdenylateSensor (in vivo); S496 AtPQRSGsISNYRSC in AdenylateSensor (in vitro, human kinase)
- Gsk3b (glycogen synthase kinase 3 beta): S9 SGRPRTTsFAESCKP (in vivo)
- Bcl2l1 (Bcl2-like 1): S106 LRYRRAFsDLTSQLH in Bcl-2 (in vivo)
- Cacnb2 (calcium voltage-gated channel auxiliary subunit beta 2): S625 KQRSRHKsKDRYCDK (in vivo, human kinase)
- Rela (RELA proto-oncogene, NF-kB subunit): S535 sGDEDFSsIADMDFS (in vivo, human kinase)
- Gabrb2 (gamma-aminobutyric acid type A receptor subunit beta 2): S434 SRLRRRAsQLKITIP in Neur_chan_memb (in vivo and in vitro, human kinase)
- Grin2c (glutamate ionotropic receptor NMDA type subunit 2C): S1083 GPRPRHAsLPSSVAE (in vivo and in vitro, human kinase)
- Itpr1 (inositol 1,4,5-trisphosphate receptor, type 1): S2682 FPRMRAMsLVSSDSE (in vivo and in vitro, human kinase)
- Bex1 (brain expressed X-linked 1): S105 KLRERQLsHSLRAVS in BEX (in vivo and in vitro, human kinase)
- Raf1 (Raf-1 proto-oncogene, serine/threonine kinase): S259 SQRQRSTsTPNVHMV (in vivo)
- Irs1 (insulin receptor substrate 1): S522 RFRKRTHsAGtsPTI (in vivo)
- Sh2b2 (SH2B adaptor protein 2): S588 SARSRSNsTEHLLEA (in vivo and in vitro, human kinase)
- Foxo1 (forkhead box O1): T24 LPRQRSCtWPLPRPE (in vitro); S313 TFRPRTSsNAsTIsG (in vitro); S250 sPRRRAAsMDNNSkF (in vitro); S313 TFRPRTSsNAsTIsG (in vivo, human kinase)
